Organism: Sinorhizobium fredii (strain NBRC 101917 / NGR234)

Sub-pathway: betaine aldehyde from choline (cytochrome c reductase route)
Step 1 of 1: Oxygen-dependent choline dehydrogenase, gene betA (NGR_c06990), UniProt C3MIE4, EC 1.1.99.1, 1.2.1.8
  choline + A = betaine aldehyde + AH2 [RHEA:17433]
  betaine aldehyde + NAD(+) + H2O = glycine betaine + NADH + 2 H(+) [RHEA:15305]
  Cofactors: FAD
  Evidence for the pathway: by sequence model

Sub-pathway: betaine from betaine aldehyde
Step 1 of 1: Betaine aldehyde dehydrogenase, gene betB (NGR_c07000), UniProt C3MIE5, EC 1.2.1.8
  betaine aldehyde + NAD(+) + H2O => glycine betaine + NADH + 2 H(+) [RHEA:15305]
  Cofactors: K(+)
  Evidence for the pathway: by sequence model

Pathway: betaine biosynthesis via choline pathway (amine and polyamine biosynthesis) in Sinorhizobium fredii (strain NBRC 101917 / NGR234).
